Organism: Homo sapiens
Category: Drug Action

## Compounds and other labels in the diagram
Mannitol

Pathway: Mannitol Drug Metabolism Action Pathway (PW144853)